beta-hexachlorocyclohexane
Rattus norvegicus, Comparative Toxicogenomics Database, MeSH C023888

Beta-hexachlorocyclohexane results in increased cleavage of protein:
- Casp3, Casp8 (PMID 19760616)

Beta-hexachlorocyclohexane results in increased phosphorylation of protein:
- Mapk8, Mapk9 (PMID 19760616)

Beta-hexachlorocyclohexane results in increased expression of protein:
- Faslg (PMID 19760616)

Beta-hexachlorocyclohexane results in increased activity of protein:
- G6pd (PMID 2461408)

Beta-hexachlorocyclohexane results in decreased secretion of protein:
- Ins1 (PMID 31923579)

Beta-hexachlorocyclohexane results in increased expression of mRNA:
- Jun (PMID 18481421)

Beta-hexachlorocyclohexane affects the localization of protein:
- Rela (PMID 19760616)

Beta-hexachlorocyclohexane results in decreased expression of protein:
- Slc2a4 (PMID 31923579)

Interactions in context:
- [Hexachlorocyclohexane co-treated with alpha-hexachlorocyclohexane co-treated with beta-hexachlorocyclohexane co-treated with delta-hexachlorocyclohexane] results in increased activity of CAT protein (PMID 16046044)
- Acetylcysteine inhibits the reaction [beta-hexachlorocyclohexane results in increased expression of FASLG protein] (PMID 19760616)
- [Hexachlorocyclohexane co-treated with alpha-hexachlorocyclohexane co-treated with beta-hexachlorocyclohexane co-treated with delta-hexachlorocyclohexane] results in increased activity of GSR protein (PMID 16046044)
- [beta-hexachlorocyclohexane co-treated with Dichlorodiphenyl Dichloroethylene] results in increased expression of JUN mRNA (PMID 18481421)
- Acetylcysteine inhibits the reaction [beta-hexachlorocyclohexane results in increased phosphorylation of MAPK8 protein] (PMID 19760616)
- Acetylcysteine inhibits the reaction [beta-hexachlorocyclohexane results in increased phosphorylation of MAPK9 protein] (PMID 19760616)
- Acetylcysteine inhibits the reaction [beta-hexachlorocyclohexane affects the localization of RELA protein] (PMID 19760616)

Effects on cell and tissue processes:
- beta-hexachlorocyclohexane affects glucose import, in Muscle Fibers, Skeletal, Cell Line (PMID 31923579)
- [beta-hexachlorocyclohexane affects glucose import] which results in decreased uptake of 2-(N-(7-nitrobenz-2-oxa-1,3-diazol-4-yl)amino)-2-deoxyglucose, in Muscle Fibers, Skeletal, Cell Line (PMID 31923579)
- INS1 protein affects the reaction [[beta-hexachlorocyclohexane affects glucose import] which results in decreased uptake of 2-(N-(7-nitrobenz-2-oxa-1,3-diazol-4-yl)amino)-2-deoxyglucose], in Muscle Fibers, Skeletal, Cell Line (PMID 31923579)
- beta-hexachlorocyclohexane affects reactive nitrogen species metabolic process, in Muscle Fibers, Skeletal, Cell Line (PMID 31923579)
- [beta-hexachlorocyclohexane affects reactive nitrogen species metabolic process] which results in decreased abundance of Nitric Oxide, in Muscle Fibers, Skeletal, Cell Line (PMID 31923579)
- beta-hexachlorocyclohexane affects reactive oxygen species metabolic process, in Muscle Fibers, Skeletal, Cell Line, Intracellular Space (PMID 31923579)
- beta-hexachlorocyclohexane affects reactive oxygen species metabolic process, in Insulin-Secreting Cells, Cell Line, Intracellular Space (PMID 31923579)
- [beta-hexachlorocyclohexane affects reactive oxygen species metabolic process] which results in increased abundance of Reactive Oxygen Species, in Muscle Fibers, Skeletal, Cell Line, Intracellular Space (PMID 31923579)
- [beta-hexachlorocyclohexane affects reactive oxygen species metabolic process] which results in increased abundance of Reactive Oxygen Species, in Insulin-Secreting Cells, Cell Line, Intracellular Space (PMID 31923579)
- beta-hexachlorocyclohexane affects superoxide anion generation, in Muscle Fibers, Skeletal, Cell Line (PMID 31923579)
- [beta-hexachlorocyclohexane affects superoxide anion generation] which results in increased abundance of Peroxynitrous Acid, in Muscle Fibers, Skeletal, Cell Line (PMID 31923579)
